VHL-TCEB1-TCEB2 complex

Organism: Homo sapiens

Subunits
Transcription elongation factor B polypeptide 1 (TCEB1, UniProt Q15369). SIII, also known as elongin, is a general transcription elongation factor that increases the RNA polymerase II transcription elongation past template-encoded arresting sites. Subunit A is transcriptionally active and its transcription activity is strongly enhanced by binding to the dimeric complex of the SIII regulatory subunits B and C (elongin BC complex).
Transcription elongation factor B polypeptide 2 (TCEB2, UniProt Q15370). SIII, also known as elongin, is a general transcription elongation factor that increases the RNA polymerase II transcription elongation past template-encoded arresting sites. Subunit A is transcriptionally active and its transcription activity is strongly enhanced by binding to the dimeric complex of the SIII regulatory subunits B and C (elongin BC complex).
Von Hippel-Lindau disease tumor suppressor (VHL, UniProt P40337). Involved in the ubiquitination and subsequent proteasomal degradation via the von Hippel-Lindau ubiquitination complex. Seems to act as target recruitment subunit in the E3 ubiquitin ligase complex and recruits hydroxylated hypoxia-inducible factor (HIF) under normoxic conditions. Involved in transcriptional repression through interaction with HIF1A, HIF1AN and histone deacetylases. Ubiquitinates, in an oxygen-responsive manner, ADRB2.